Relations of Homo sapiens CSTF3 in Comparative Toxicogenomics Database, through Pathway Commons
This database curates links between chemicals and genes. Its gene-to-gene pairs are inferred by rule, often only because both genes are linked to the same chemical, so the cited papers may not show a direct effect.

CSTF3 has its expression controlled by INS [PMID 28628672].
CSTF3 is affected by 2-methylcholine [PMID 21179406]; 3-isobutyl-1-methyl-7H-xanthine [PMID 28628672]; 4,4'-sulfonyldiphenol [PMID 31601247]; 5-fluorouracil [PMID 15331170]; Copper [PMID 20971185]; FR900359 [PMID 37730182]; Lactic Acid [PMID 30851411]; Silver [PMID 28959546]; acrylamide [PMID 32763439]; all-trans-retinoic acid [PMID 33167477]; atrazine [PMID 22378314]; benzo[a]pyrene [PMID 22228805, 27901495, 32234424]; benzo[a]pyrene diol epoxide I [PMID 26238291]; bisphenol A [PMID 33376534]; bisphenol F [PMID 28628672]; cadmium sulfate [PMID 21783983]; caffeine [PMID 35688186]; carbamazepine [PMID 24752500, 25979313]; copper(II) sulfate [PMID 19549813]; cyclosporin A [PMID 25562108]; dexamethasone [PMID 28628672]; diclofenac [PMID 24752500]; dicrotophos [PMID 28302478]; ethanol [PMID 29432896]; hydrogen peroxide [PMID 20044591].
CSTF3 is affected by indometacin [PMID 28628672]; ivermectin [PMID 32959892]; oxaliplatin [PMID 17762391]; phenobarbital [PMID 19159669, 23091169]; ribonucleotide; silicon dioxide [PMID 25895662]; trichostatin A [PMID 24935251]; troglitazone [PMID 19140230]; urethane [PMID 28818685]; valproic acid [PMID 17963808, 23179753, 25979313, 27188386].